D;F;Mis;N;S
Organism: Homo sapiens
Source: CancerGeneCensus, mutation type

Members (19):
1. APC, ATM, AXIN1, BRCA1, BRCA2, CDKN2A, FANCA, FANCC, GPC3, MEN1, MLH1, MSH2, PRDM1, PTEN, RB1, STK11, TSC1, TSC2, VHL